dehydrorotenone
Homo sapiens, Comparative Toxicogenomics Database, MeSH C541867

Effects on cell and tissue processes:
- dehydrorotenone analog results in increased positive regulation of cell death, in MCF-7 Cells (PMID 9282833)
